Relations of Homo sapiens IP6K1 in Comparative Toxicogenomics Database, through Pathway Commons

IP6K1 is affected by 2-methylcholine [PMID 21179406]; LY294002 [PMID 29042286]; N(alpha)-methyl-L-tryptophan [PMID 31054353]; U-73122 [PMID 29042286]; acrolein [PMID 32699268]; acrylamide [PMID 32763439]; alpha-pinene [PMID 32699268]; atrazine [PMID 22378314]; copper(II) sulfate [PMID 19549813]; hydrogen peroxide [PMID 21179406]; ozone [PMID 32699268]; phenylarsine oxide [PMID 29042286]; urethane [PMID 28818685]; volatile organic compound [PMID 32699268].